UDP-N-acetyl-D-glucosamine:beta-D-galactosyl-(1->3)-[N-acetyl-D-glucosaminyl-(1->6)]-N-acetyl-D-galactosaminyl-R 3-beta-N-acetyl-D-glucosaminyltransferase
KEGG reaction R04636

[Equation]
UDP-N-acetyl-alpha-D-glucosamine + beta-D-Galactosyl-1,3-(N-acetyl-beta-D-glucosaminyl-1,6)-N-acetyl-D-galactosaminyl-R <=> UDP + N-Acetyl-beta-D-glucosaminyl-1,3-beta-D-galactosyl-1,3-(N-acetyl-beta-D-glucosaminyl-1,6)-N-acetyl-D-galactosaminyl-R

[Compounds]
* UDP (C00015, C9H14N2O12P2)
* UDP-N-acetyl-alpha-D-glucosamine (C00043, C17H27N3O17P2)
* beta-D-Galactosyl-1,3-(N-acetyl-beta-D-glucosaminyl-1,6)-N-acetyl-D-galactosaminyl-R (C04902, C22H37N2O16R)
* N-Acetyl-beta-D-glucosaminyl-1,3-beta-D-galactosyl-1,3-(N-acetyl-beta-D-glucosaminyl-1,6)-N-acetyl-D-galactosaminyl-R (C04930, C30H50N3O21R)

[Substrate-product pairs]
* UDP / UDP-N-acetyl-alpha-D-glucosamine (RC00005)
* beta-D-Galactosyl-1,3-(N-acetyl-beta-D-glucosaminyl-1,6)-N-acetyl-D-galactosaminyl-R / N-Acetyl-beta-D-glucosaminyl-1,3-beta-D-galactosyl-1,3-(N-acetyl-beta-D-glucosaminyl-1,6)-N-acetyl-D-galactosaminyl-R (RC00049)

[Enzymes]
* beta-1,3-galactosyl-O-glycosyl-glycoprotein beta-1,3-N-acetylglucosaminyltransferase (EC 2.4.1.146)

[Orthologs]
* beta-1,3-N-acetylglucosaminyltransferase 3 (B3GNT3, K07970): human B3GNT3

[Comment]
* Same as: R05901

[Cross-references]
* RHEA: 56227
